MIBiG BGC0001888: mannosylerythritol lipid A, mannosylerythritol lipid B, mannosylerythritol lipid C

Organism: Ustilago maydis 521 (NCBI taxon 237631)
Biosynthetic class: other
Locus: CM003146.1, positions 917500-937000
Annotation: completeness unknown, quality questionable.

Compounds
- mannosylerythritol lipid A
- mannosylerythritol lipid B
- mannosylerythritol lipid C

Genes, in cluster order
- UMAG_03114 (KIS69143.1; 534 aa, + strand): Acetyltransferase involved in MEL production
- UMAG_03115 (KIS69144.1; 619 aa, - strand): Major Facilitator invovled in MEL transport. predicted role: transport
- UMAG_03116 (KIS69145.1; 591 aa, - strand): Acyltransferase invovled in MEL production
- UMAG_03117 (KIS69146.1; 615 aa, - strand): Erythritol-mannosyl-transferase invovled in MEL production. predicted role: biosynthetic, additional
- UMAG_10635 (KIS69147.1; 161 aa, + strand): hypothetical protein
- UMAG_10636 (KIS69148.1; 550 aa, + strand): Acyltransferase invovled in MEL production

References: PMID 16885300, PMID 31103599